SEED subsystem: Cell Division Cluster

This subsystem presents a conserved set of genes that are related to cell division.
There are several that are very poorly understood. There is also the fact that in a number of species the isoleucine tRNA synthetase appears in the cluster. In some, the IleS is a second copy.